Plac8 (MGI:MGI:2445289)
Organism: Mus musculus
Type: Gene Ontology causal activity model

Annotated activities:
- Plac8 has chromatin binding [direct assay: PMID 21982742]
- Plac8 acts causally upstream of or within defense response to bacterium [mutant phenotype: PMID 17404296]
- Plac8 acts causally upstream of or within positive regulation of transcription by RNA polymerase II (input Cebpb) [genetic interaction: PMID 21982742]
- Plac8 acts causally upstream of or within positive regulation of cell population proliferation [direct assay: PMID 16611984]
- Plac8 acts causally upstream of or within response to cold [mutant phenotype: PMID 21982742]
- Plac8 acts causally upstream of or within negative regulation of multicellular organism growth [mutant phenotype: PMID 21982742]
- Plac8 acts causally upstream of or within brown fat cell differentiation (results in acquisition of features of brown adipocyte) [mutant phenotype: PMID 21982742]
- Plac8 acts causally upstream of or within negative regulation of apoptotic process [genetic interaction: PMID 12407160]
- Plac8 has protein binding; input Cebpb; occurs in brown adipocyte [physical interaction: PMID 21982742]
- Plac8 has protein binding; input Plscr1 [physical interaction: PMID 16611984]
Other statements:
- Plac8 (located in nucleus) [curator inference: PMID 21982742]